Dcaf6: innate immunity interactions
Curated in InnateDB. Organism: Mus musculus.

Tal1 interacts with Dcaf6 (physical association; Dcaf6 dna). chromatin immunoprecipitation assay, hematopoietic progenitor cell, hematopoietic cell line, PMID 19346495